Muscadine Grape Skin Extract Induces an Unfolded Protein Response-Mediated Autophagy in Prostate Cancer Cells: A TMT-Based Quantitative Proteomic Analysis
Muscadine Grape Skin Extract Induces an Unfolded Protein Response-Mediated Autophagy in Prostate Cancer Cells: A TMT-Based Quantitative Proteomic Analysis. Liza J. Burton, et al. PLoS One. 2016;11(10):e0164115. PMC5068743, F5

MSKE treatment of C4-2 cells promoted an unfolded protein response (UPR) pathway in a mitochondria-specific stress response (UPRmt) with pro- and anti-apoptotic protein signature triggered by ER stress. Strong ER stress and activation of the UPR initiate apoptosis. In contrast, mild UPR activation induces a beneficial ER homeotic response by reducing the load of misfolded proteins and by activating cellular protective mechanisms like autophagy. PERK mediates phosphorylation of eIF2α and ATF4-dependent transcriptional activation of autophagy proteins. The model highlights insufficient folding or degradation capacity in the mitochondria, contributing to apoptosis.

Text mining of the figure suggests these Homo sapiens genes: MTDH, DBNL, CTTN, STEAP2, TXLNA, PDCD6, ATF4, GRP, CKAP5, DHRS1, ERP29, HSPE1, ADAM9, PSMB6, OTUB2, UBE2V2, UBR5, FOLH1, CDK1, VCPIP1
